Intracellular demand in Escherichia coli S88
Subsystem of iECS88_1305, a genome-scale metabolic model of Escherichia coli S88. It holds 7 reactions.

Boundary reactions, cytosol, leaves the system: P-Cresol; 5'-deoxyribose; Aminoacetaldehyde; S-Adenosyl-4-methylthio-2-oxobutanoate; (2R,4S)-2-methyl-2,3,3,4-tetrahydroxytetrahydrofuran; Oxamate.

Boundary reactions, periplasm, leaves the system: 2 3 2'3' Tetrakis beta hydroxymyristoyl D glucosaminyl 1 6 beta D glucosamine 1 4' bisphosphate.